A drug

Properties
* Formula: C22H38O5
* Exact mass: 382.2719
* Mol weight: 382.53

Efficacy
* Antiglaucoma, Prostaglandin F receptor agonist

Targets
* PTGFR

Pathways of the targets
* Calcium signaling pathway (hsa04020)
* Neuroactive ligand-receptor interaction (hsa04080)

Class
* Hormonal agent
* DG01961  Prostaglandin derivative
* DG01960  Prostaglandin F derivative
* Ophthalmic agent
* DG03201  Intraocular pressure lowering agent

This drug is Unoprostone (INN).
KEGG drug D08661
Also called: Rescula (TN)

Classification
* Anatomical Therapeutic Chemical (ATC) classification > S SENSORY ORGANS > S01 OPHTHALMOLOGICALS > S01E ANTIGLAUCOMA PREPARATIONS AND MIOTICS > S01EE Prostaglandin analogues > S01EE02 Unoprostone
* Drug groups > Hormonal agent > DG01961  Prostaglandin derivative > DG01960  Prostaglandin F derivative > DG01139  Unoprostone
* Drug groups > Ophthalmic agent > DG03201  Intraocular pressure lowering agent > DG01139  Unoprostone
* Target-based classification of drugs > G Protein-coupled receptors > Rhodopsin family > Prostaglandin > PTGFR

Comment
* Prostaglandin derivative
* ATC code: S01EE02
* Chemical structure group: DG01139
* Product (DG01139): D01452<JP>

Cross-references
* CAS: 120373-36-6
* PubChem: 96025344
* LigandBox: D08661
* J-GLOBAL: J561.802I
